# 4-diphosphocytidyl-2-C-methyl-D-erythritol kinase (ispE, b1208, UniProt P62615); also called CMK, 4-(cytidine-5'-diphospho)-2-C-methyl-D-erythritol kinase

Organism: Escherichia coli K-12 MG1655
EC: 2.7.1.148
General function: Involved in ATP binding
Specific function: Catalyzes the phosphorylation of the position 2 hydroxy group of 4-diphosphocytidyl-2C-methyl-D-erythritol. Phosphorylates isopentenyl phosphate at low rates. Also acts on isopentenol, and, much less efficiently, dimethylallyl alcohol. Dimethylallyl monophosphate does not serve as a substrate

## Pathways
Secondary metabolites: isoprenoid biosynthesis (nonmevalonate pathway) (PW000975); Secondary metabolites: methylerythritol phosphate and polyisoprenoid biosynthesis (PW000958)

## Reactions
4-(cytidine 5'-diphospho)-2-C-methyl-D-erythritol + Adenosine triphosphate + 4-(Cytidine 5'-diphospho)-2-C-methyl-D-erythritol => Adenosine diphosphate + Hydrogen ion + 2-phospho-4-(cytidine 5'-diphospho)-2-C-methyl-D-erythritol + ADP + 2-Phospho-4-(cytidine 5'-diphospho)-2-C-methyl-D-erythritol

## Metabolites
2-Phospho-4-(cytidine 5'-diphospho)-2-C-methyl-D-erythritol; 4-(Cytidine 5'-diphospho)-2-C-methyl-D-erythritol; Adenosine triphosphate; ADP; Hydrogen ion

## Gene Ontology
Function: 4-(cytidine 5'-diphospho)-2-C-methyl-D-erythritol kinase activity; adenyl nucleotide binding; adenyl ribonucleotide binding; ATP binding; binding; catalytic activity; kinase activity; nucleoside binding; purine nucleoside binding; transferase activity; transferase activity, transferring phosphorus-containing groups
Process: cellular lipid metabolic process; cellular metabolic process; isoprenoid metabolic process; lipid metabolic process; metabolic process; phosphate metabolic process; phosphorus metabolic process; phosphorylation; primary metabolic process; terpenoid biosynthetic process; terpenoid metabolic process

## References
PMID 9278503, PMID 16738553, PMID 1427085, PMID 10570138, PMID 10655484, PMID 8905232, PMID 7679718, PMID 12859972, PMID 7543480